1-(4-(benzothiazol-2-yloxy)benzyl)piperidine-4-carboxylic acid
Mus musculus, Comparative Toxicogenomics Database, MeSH C521339

1-(4-(benzothiazol-2-yloxy)benzyl)piperidine-4-carboxylic acid results in decreased activity of protein:
- Lta4h (PMID 17371808)
